GALNT5: pathway-derived functional interactions
Reactome functional interaction network. Organism: Homo sapiens.

- GALNT5 acts on [catalysis] MUC1, MUC12, MUC13, MUC15, MUC16, MUC17, MUC19, MUC2, MUC20, MUC21, MUC3A, MUC3B, MUC4, MUC5AC, MUC5B, MUC6, MUC7, MUCL1.